Protein: ICE2
Species: Saccharomyces cerevisiae S288C
Database: Gene Ontology annotations (SGD)
Regulator gene: S000001352, Ice2p

Repressed targets (1):
- S000217972: target of protein serine/threonine phosphatase inhibitor activity, genetic interaction, during or as part of endoplasmic reticulum membrane biogenesis, PMID 34617598; target of protein serine/threonine phosphatase inhibitor activity, mutant phenotype, during or as part of endoplasmic reticulum membrane biogenesis, PMID 34617598
